MNXR191135: L leucine reversible transport via proton symport

Reaction: PMF [side 1] + L-leucine [side 1] = PMF [side 2] + L-leucine [side 2]
Mass and charge balanced. Transport between compartments.
Compounds:
- PMF (MNXM01; mnx:PMF), H, charge 1, SMILES [H+]
- L-leucine (MNXM1106761; chebi:57427), C6H13NO2, charge 0, SMILES CC(C)C[C@H]([NH3+])C(=O)[O-]

The same reaction in each source database:
- BiGG LEUt2r (L leucine reversible transport via proton symport): H+ [cytosol] + L-Leucine [cytosol] = H+ [extracellular] + L-Leucine [extracellular]
- BiGG LEUt2rpp (L-leucine reversible transport via proton symport (periplasm)): H+ [cytosol] + L-Leucine [cytosol] = H+ [periplasm] + L-Leucine [periplasm]
- BiGG LEUt7 (L leucine transport out via proton symport vacuolar): H+ [cytosol] + L-Leucine [cytosol] = H+ [vacuole] + L-Leucine [vacuole]
- BiGG LEUth (Vacuolar amino acid transporter (leu-L), chloroplast): H+ [chloroplast] + L-Leucine [chloroplast] = H+ [cytosol] + L-Leucine [cytosol]
- BiGG LEUtm (Vacuolar amino acid transporter (leu-L), mitochondrial): H+ [mitochondrion] + L-Leucine [mitochondrion] = H+ [cytosol] + L-Leucine [cytosol]
- MetaCyc RXN-14649 (Cotransport of L-leucine and H+): 2 L-leucine [outside] + 2 H+ [outside] <=> 2 L-leucine [inside] + 2 H+ [inside]
- ModelSEED rxn05243 (TRANS-RXNBWI-115637.ce.maizeexp.LEU_LEU; Branched chain amino acid:H+ symporter (Leucine); L-leucine reversible transport via proton symport; L-leucine transport in/out via proton symport; L-leucine transport out via proton symport; amino acid transporter (leu-L)): H+ [outside] + L-Leucine [outside] = H+ [inside] + L-Leucine [inside]
- ModelSEED rxn08785 (L-leucine reversible transport via proton symport (periplasm); Branched chain amino acid:H+ symporter (Leucine); L-leucine reversible transport via proton symport; L-leucine transport in/out via proton symport; L-leucine transport out via proton symport; LEUt2rpp; amino acid transporter (leu-L)): H+ [outside] + L-Leucine [outside] = H+ [inside] + L-Leucine [inside]
- ModelSEED rxn11119 (branched chain amino acid permease; rll_75): H+ [outside] + Leucine [outside] = H+ [inside] + L-Leucine [inside]
- ModelSEED rxn13340 (L-leucine transport out via proton symport, vacuolar; Branched chain amino acid:H+ symporter (Leucine); L-leucine reversible transport via proton symport; L-leucine transport in/out via proton symport; L-leucine transport out via proton symport; LEUt7; amino acid transporter (leu-L)): H+ [outside] + L-Leucine [outside] = H+ [inside] + L-Leucine [inside]
- ModelSEED rxn34387 (Vacuolar amino acid transporter (leu-L), chloroplast; Branched chain amino acid:H+ symporter (Leucine); L-leucine reversible transport via proton symport; L-leucine transport in/out via proton symport; L-leucine transport out via proton symport; R_LEUth; amino acid transporter (leu-L)): H+ [inside] + L-Leucine [inside] = H+ [outside] + L-Leucine [outside]
- ModelSEED rxn34508 (Vacuolar amino acid transporter (leu-L), mitochondrial; Branched chain amino acid:H+ symporter (Leucine); L-leucine reversible transport via proton symport; L-leucine transport in/out via proton symport; L-leucine transport out via proton symport; R_LEUtm; amino acid transporter (leu-L)): H+ [inside] + L-Leucine [inside] = H+ [outside] + L-Leucine [outside]
- ModelSEED rxn46214 (Cotransport of L-leucine and H+): 2 H+ [outside] + 2 L-Leucine [outside] = 2 H+ [inside] + 2 L-Leucine [inside]
- VMH LEUt2r: h [extracellular] + L-leucine [extracellular] => h [cytosol] + L-leucine [cytosol]
- VMH LEUt2rpp: h [periplasm] + L-leucine [periplasm] => h [cytosol] + L-leucine [cytosol]
